One subsystem of iACB23LX: Novel high-quality model of A. baumannii ATCC 17978 (BioModels MODEL2309120001), a genome-scale metabolic model of Acinetobacter baumannii ATCC 17978: 11 reactions and 22 genes.

1. Aminobutyraldehyde dehydrogenase, EC 1.2.1.-, 1.2.1.19, 1.2.1.3
   4-Aminobutanal + H2O + NAD+ -> 4-Aminobutanoate + 2 H+ + NADH  (cytosol)
   Genes: YP_001083991.1 or YP_001084121.1 or YP_001085131.1 or YP_001085472.1

2. Aspartate 1-decarboxylase, EC 4.1.1.11, 4.1.1.15
   L-Aspartate + H+ -> Beta-Alanine + CO2  (cytosol)
   Genes: YP_001083865.1

3. B alanine pyruvate aminotransferase, EC 2.6.1.18
   Beta-Alanine + Pyruvate <-> L-Alanine + Malonate semialdehyde  (cytosol)
   Genes: YP_001085262.1

4. Methylmalonate-semialdehyde dehydrogenase (malonic semialdehyde), EC 1.2.1.18, 1.2.1.27
   CoA + Malonate semialdehyde + NAD+ -> Acetyl-CoA + CO2 + NADH  (cytosol)
   Genes: YP_001085261.1

5. Pantoate---beta-alanine ligase, EC 6.3.2.1
   Beta-Alanine + ATP + (R)-Pantoate -> AMP + H+ + (R)-Pantothenate + Diphosphate  (cytosol)
   Genes: YP_001083640.1

6. Dihydropyrimidinase, EC 3.5.2.2
   5,6-dihydrouracil + H2O -> N-Carbamoyl-beta-alanine + H+  (cytosol)

7. Beta-ureidopropionase, EC 3.5.1.6
   N-Carbamoyl-beta-alanine + H2O + 2 H+ -> Beta-Alanine + CO2 + Ammonium  (cytosol)
   Genes: YP_001083670.1

8. Dihydrouracil dehydrogenase (NAD), EC 1.3.1.1
   5,6-dihydrouracil + NAD+ <-> H+ + NADH + Uracil  (cytosol)

9. 3-Hydroxypropionyl-CoA hydro-lyase, EC 4.2.1.116, 4.2.1.17
   3-Hydroxypropionyl-CoA <-> H2O + Propenoyl-CoA  (cytosol)
   Genes: YP_001083195.1 or YP_001083196.1 or YP_001083628.1 or YP_001083975.1 or YP_001084143.1 or YP_001084371.1 or YP_001084372.1 or YP_001084404.1 or YP_001084597.1 or YP_001085567.1 or YP_001086009.1

10. primary-amine oxidase
   1,3-Diaminopropane; + O2 + H2O -> 3 Aminopropanal C3H8_c + Ammonia + Hydrogen peroxide  (cytosol)
   Genes: YP_001084883.1

11. Aldehyde dehydrogenase  3 aminopropanal  NAD, EC 1.2.1.19, 1.2.1.3, 1.2.1.5
   3 Aminopropanal C3H8_c + H2O + NAD+ -> Beta-Alanine + H+ + NADH  (cytosol)
   Genes: YP_001083961.2

Subsystem: beta-Alanine metabolism